A drug

Properties:
* Formula: C18H34O6(C2H4O)w(C2H4O)z(C2H4O)y(C2H4O)x

Efficacy:
* Pharmaceutic aid (surfactant)

The drug described above: Polysorbate 60 (NF)
KEGG drug D05567
Also called: Polysorbate (INN); Tween 60 (TN)

Comment:
* C62H126O26 (approximate)

Cross-references:
* CAS: 9005-67-8
* PubChem: 47207231
* ChEBI: 53425
* J-GLOBAL: J209.268I
